MNXR115328: 2-keto-3-deoxyoctonate hydrolase

Reaction: a capsular polysaccharide with 3-deoxy-D-manno-2-octulosonate + H2O = a tetrasaccharide comprising two repeating units
Not balanced or not checked.
EC numbers: 3.2.1.124 (3-deoxy-2-octulosonidase)

The same reaction in each source database:
- MetaCyc 3.2.1.124-RXN: a capsular polysaccharide with 3-deoxy-D-manno-2-octulosonate + H2O => a tetrasaccharide comprising two repeating units
- ModelSEED rxn17907 (2-keto-3-deoxyoctonate hydrolase; 3-deoxy-2-octulosonidase; 3.2.1.124-RXN.c; capsular-polysaccharide 3-deoxy-D-manno-2-octulosonohydrolase; octulofuranosylono hydrolase; octulopyranosylonohydrolase; octulosylono hydrolase): H2O + KDO-Containing-Capsular-Polysaccharides = Tetrasaccharides-with-repeating-units
